Acetylation of N-terminus by NAA30 prevents ubiquitination and degradation by UBR4 and KCMF1 (Human).
Organism: Homo sapiens
Type: Gene Ontology causal activity model

Activities in causal order:
1. protein-N-terminal amino-acid acetyltransferase activity, enabled by NAA30 [direct assay: PMID 19398576, PMID 37891180]
   input: RPS7 [PMID 37891180]
   occurs in: cytoplasm [PMID 19398576]
   part of: protein stabilization [PMID 37891180]
   removes input for (-) step 3 (KCMF1 ubiquitin protein ligase activity) [direct assay: PMID 19398576, PMID 37891180]; step 4 (UBR4 ubiquitin-ubiquitin ligase activity) [direct assay: PMID 19398576, PMID 37891180]
2. ubiquitin conjugating enzyme activity, enabled by UBE2A [direct assay: PMID 38297121]
   part of: protein K48-linked ubiquitination [PMID 38297121]
   directly positively regulates (+) step 3 (KCMF1 ubiquitin protein ligase activity) [direct assay: PMID 38297121]
3. ubiquitin protein ligase activity, enabled by KCMF1 [direct assay: PMID 37891180, PMID 38297121]
   input: RPS7 [PMID 37891180]
   occurs in: cytoplasm [PMID 38297121]
   part of: proteasome-mediated ubiquitin-dependent protein catabolic process [PMID 38297121]
   provides input for step 4 (UBR4 ubiquitin-ubiquitin ligase activity) [direct assay: PMID 37891180, PMID 38297121]
4. ubiquitin-ubiquitin ligase activity, enabled by UBR4 [direct assay: PMID 40328314]
   input: RPS7 [PMID 37891180]
   occurs in: cytoplasm [PMID 38297121]
   part of: proteasome-mediated ubiquitin-dependent protein catabolic process [PMID 38297121]
   directly negatively regulates (-) step 5 (RPS7 structural constituent of ribosome) [direct assay: PMID 40328314]
5. structural constituent of ribosome, enabled by RPS7 [direct assay: PMID 23636399]
   occurs in: cytosolic ribosome [PMID 23636399]
   part of: cytoplasmic translation [PMID 23636399]

Gene products: KCMF1, NAA30, RPS7, UBE2A, UBR4